Myo1c: innate immunity interactions
Curated in InnateDB. Organism: Mus musculus.

- Irf8 interacts with Myo1c (physical association; Myo1c dna). chromatin immunoprecipitation array, macrophage, ascites, PMID 21731497
- Rictor interacts with Myo1c (physical association). coimmunoprecipitation, embryonic fibroblast cell line, PMID 18426911